Pathway figure: Murine model of the multiple actions to suppress immune surveillance of exosomes released from neoplastic cells
Paper: Exosomes and Cancer: A Newly Described Pathway of Immune Suppression. Huang-Ge Zhang, et al. Clin Cancer Res. ;17(5):959-964. PMC3155407, F1
Possible Homo sapiens genes, matched automatically to the figure's text: JAK3, CD14, CD4, FOXP3
Possible Mus musculus genes, matched automatically to the figure's text: Jak3, Cd14, Cd4, Foxp3

Caption: A murine model of the multiple actions to suppress immune surveillance of exosomes released from neoplastic cells. Exosomes reduce APCs (i.e., mature DCs), and the activity and/or proliferation of NK and T cells. In addition, cells that suppress the immune system, including Treg, MDSCs, and CD14+, HLA-DR–/low are increased in number and/or activity via the actions of exosomes. Overall these actions reduce the cytotoxicity against tumor cells of the immune system.
